glutathione-glutaredoxin redox reactions

Organism: Escherichia coli K-12 MG1655
Source: EcoCyc 27.1

Reactions in order:
1. 2 glutathione + an oxidized glutaredoxin => glutathione disulfide + a reduced glutaredoxin (EC 1.8.4; PRODISULFREDUCT-A-RXN; spontaneous)
   part of the overall reaction 2 glutathione + S-sulfo-L-cysteine => glutathione disulfide + L-cysteine + sulfite + H+
   enzyme: S-sulfo-L-cysteine reductase, encoded by grxA (b0849); evidence: experimental, PMID 22607201
2. a protein with oxidized disulfide bonds + a reduced glutaredoxin => a protein with reduced sulfide groups + an oxidized glutaredoxin (EC 1.8.4; RXN0-7271)
   part of the overall reaction 2 glutathione + a protein with oxidized disulfide bonds => glutathione disulfide + a protein with reduced sulfide groups
   enzyme: glutathione:protein disulfide reductase, encoded by grxB (b1064); Km glutathione 1800 µM; kcat glutathione 554 /s; evidence: experimental, PMID 9111025
   enzyme: protein-disulfide reductase (glutathione), encoded by grxA (b0849); Km glutathione 3000 µM, phosphoadenosine phosphosulfate reductase 14.9 µM, ribonucleoside-diphosphate reductase 1 0.17 µM; kcat glutathione 115 /s; evidence: experimental, PMID 9497290, 15814611, 17305371, 10075658, 29675162, 9111025. Note: Early experiments were performed with glutaredoxin purified from E. coli B, e.g. [PMID 34620].
   enzyme: glutaredoxin, encoded by grxC (b3610); evidence: experimental, PMID 7937896, 9111025

Genes (5): grxA, grxB, grxC, dsbA, nrdH

Identifier: GLUT-REDOX-PWY
Pathway class: Reductants Biosynthesis
Evidence: experimental
References: PMID 11018134

Summary:
General Background

Thiols play major roles in the cell in maintaining redox balance, a reduced environment, and defense against reactive oxygen species. In most organisms the major thiol is the tripeptide glutathione (>-γ-glutamyl-L-cysteinylglycine, GSH). Most of the glutathione pool is kept in its reduced form. In E. coli, the ratio of reduced to oxidized glutathione is approximately 200:1 [PMID 11544348]. The functionality of glutathione largely depends on its being in a reduced form.

In E. coli two pathways utilize NADPH to reduce disulfide bonds, the thioredoxin system (see thioredoxin pathway) and the glutaredoxin system (described here). Glutaredoxins are ubiquitous oxidoreductase enzymes that perform some essential cytoplasmic redox reactions using glutathione as an electron donor. For example they can serve as a hydrogen donor for the glutathione-dependent reduction of enzymes such as ribonucleoside-diphosphate reductase 1, phosphoadenosine phosphosulfate reductase and arsenate reductase. Four glutaredoxins have been identified in E. coli, Grx1, Grx2, Grx3 and Grx4 which have both overlapping and distinct activities [PMID 10593884, 11544348, 13678528, 15833738, 20604742] (see oxidized glutaredoxin 1, reduced glutaredoxin 1, oxidized glutaredoxin 2, reduced glutaredoxin 2, oxidized glutaredoxin 3, reduced glutaredoxin 3, and glutaredoxin 4).

About This Pathway

After reducing protein disulfide groups back to their native form, the resulting oxidized glutaredoxins (shown here as a class an oxidized glutaredoxin) are reduced back to their active form (a reduced glutaredoxin) with electrons donated by reduced glutathione molecules. In this reaction two molecules of the reduced form of glutathione are oxidized, condensing them into the single molecule glutathione disulfide. This may be a nonenzymatic process. No experimental evidence for an E. coli enzyme that specifically catalyzes the reduction of Grx1, Grx2 or Grx3 was found in a literature search, although a protein disulfide oxidoreductase could hypothetically catalyze this reaction. The glutathione disulfide is then reduced back into two individual glutathione molecules by the action of the NADPH utilizing enzyme glutathione reductase encoded by gene gor.

Reviews: [PMID 11018134, 11544348, 13678528, 14713336]
